(3R)-3-hydroxy-stearoyl-CoA (cpd22621) in ModelSEED biochemistry

formula C39H66N7O18P3S, charge -4, mass 1049.0; SMILES CCCCCCCCCCCCCCC[C@@H](O)CC(=O)SCCNC(=O)CCNC(=O)[C@H](O)C(C)(C)COP(=O)([O-])OP(=O)([O-])OC[C@H]1O[C@@H](n2cnc3c(N)ncnc32)[C@H](O)[C@@H]1OP(=O)([O-])[O-]; InChIKey WZMAIEGYXCOYSH-MKPUJKMASA-J

Synonyms: (3R)-3-hydroxyoctadecanoyl-CoA; (3R)-3-hydroxystearoyl-CoA; (3R)-hydroxyoctadecanoyl-CoA; (R)-3-OH-C18:0-CoA(4-); (R)-3-hydroxyoctadecanoyl-CoA(4-); (R)-3-hydroxyoctadecanoyl-coenzyme A(4-); (R)-3-hydroxystearoyl-coenzyme A(4-); 3'-phosphonatoadenosine 5'-{3-[(3R)-3-hydroxy-4-({3-[(2-{[(3R)-3-hydroxyoctadecanoyl]sulfanyl}ethyl)amino]-3-oxopropyl}amino)-2,2-dimethyl-4-oxobutyl] diphosphate}

MetaCyc CPD-10261; ChEBI 76374; BiGG 3hodcoa

Consumed in:
- NADP + (3R)-3-hydroxy-stearoyl-CoA <=> NADPH + H+ + 3-Oxostearoyl-CoA (rxn23530, EC 1.1.1.-)
- (3R)-3-hydroxy-stearoyl-CoA <=> H2O + (2E)-Octadecenoyl-CoA (rxn24391, EC 4.2.1.-, 4.2.1.119)